MNXR135421: reaction in the MetaNetX namespace

Reaction: anhydrotetracycline = Amino group donor + 2 Activated methyl group + 4-dedimethylamino-4-oxo-anhydrotetracycline
Not balanced or not checked.

The same reaction in each source database:
- ModelSEED rxn06915: 4-Dedimethylamino-4-oxo-anhydrotetracycline + 2 Activated methyl group + Amino group donor = Anhydrotetracycline
